One subsystem of Published model iRS1563, a genome-scale metabolic model of Zea mays: 1 reaction and 5 genes.
The model file names no subsystems; reactions are grouped by the subsystem or pathway that their identifiers have in BiGG, VMH, KEGG or MetaCyc, so a group may be only a fragment of its pathway.

1. 3-Ketolactose galactohydrolase
   H2O + 3-Ketolactose ⇌ beta-D-Glucose + 3-Keto-beta-D-galactose  (cytoplasm)
   Genes: (LOC100274307 and LOC100283944) or LOC100382272 or LOC103653944 or LOC100382272 or LOC100382272 or LOC100191850

Genes: LOC100274307, LOC100283944, LOC100382272, LOC103653944, LOC100191850

Subsystem: lactose degradation II